Relations of Homo sapiens TARS2 in KEGG, through Pathway Commons
Pathway Commons derived these pairs by rule from the database's reactions. Any PMIDs belong to those reactions, and may not test the pair.

TARS2 catalyses a step that precedes the step catalysed by ACSL4; ACSM5; ACSS2; ADK; ADPGK; ASNS; ASS1; CARNS1; DCK; FBP1; GMPS; HLCS; LIPT1; NADSYN1; NME1; NME1-NME2; NME2; NME3; NME4; NME5; NME6; NME7; NT5C; PAPSS2; PKLR.
TARS2 catalyses a step that precedes the step catalysed by PKM; PPCS; SEPHS1; SLC27A5.